Tetrahydrofolate interconversion in Burkholderia pseudomallei (strain 668)

Class: One-carbon metabolism

Member: Bifunctional protein FolD, gene folD (BURPS668_2616), UniProt A3NBC0, EC 1.5.1.5, 3.5.4.9
  (6R)-5,10-methylene-5,6,7,8-tetrahydrofolate + NADP(+) = (6R)-5,10-methenyltetrahydrofolate + NADPH [RHEA:22812]
  (6R)-5,10-methenyltetrahydrofolate + H2O = (6R)-10-formyltetrahydrofolate + H(+) [RHEA:23700]
  Evidence for the pathway: by sequence model
